Left side:
- propan-2-ol: CHEBI:17824; formula C3H8O, charge 0; SMILES CC(C)O
- 2 x Fe(III)-[cytochrome c]: GENERIC:14399; reactive part Fe(3+) (CHEBI:29034)
Right side:
- acetone: CHEBI:15347; formula C3H6O, charge 0; SMILES CC(C)=O
- 2 x Fe(II)-[cytochrome c]: GENERIC:10350; reactive part Fe(2+) (CHEBI:29033)
- 2 x H(+) [hydron]: CHEBI:15378; formula H, charge 1; SMILES [H+]
Reaction SMILES (left to right): CC(C)O.[Fe+3].[Fe+3]>>CC(C)=O.[Fe+2].[Fe+2].[H+].[H+]
Status: approved, chemically balanced.

Enzymes curated in Swiss-Prot (1 proteins, 1 organisms):
- Pseudomonas aeruginosa (strain ATCC 15692 / DSM 22644 / CIP 104116 / JCM 14847 / LMG 12228 / 1C / PRS 101 / PAO1): exaA, Quinoprotein ethanol dehydrogenase (Q9Z4J7; experimental; PMID:19224199)

Literature: PMID:3144289, PMID:19224199

These participants make up RHEA:62196: propan-2-ol + 2 Fe(III)-[cytochrome c] = acetone + 2 Fe(II)-[cytochrome c] + 2 H(+)
